MNXR178282: RXN-9039.c

Reaction: 3,4,6-trihydroxy-cis-cinnamate = 3,4,5-trihydroxybenzoate
Not balanced or not checked.
Compounds:
- 3,4,6-trihydroxy-cis-cinnamate (MNXM481963; seedM:cpd25046), C9H7O5, charge -1, SMILES O=C([O-])/C=C\C1=CC(O)=C(O)C=C1O
- 3,4,5-trihydroxybenzoate (MNXM670; chebi:16918), C7H5O5, charge -1, SMILES O=C([O-])C1=CC(O)=C(O)C(O)=C1

The same reaction in each source database:
- ModelSEED rxn28418 (RXN-9039.c): 3,4,6-trihydroxy-cis-cinnamate = Gallate
